SMN complex 2

Organism: Homo sapiens

Subunits
Probable ATP-dependent RNA helicase DDX20 (DDX20, UniProt Q9UHI6), EC 3.6.4.13. The SMN complex plays an essential role in spliceosomal snRNP assembly in the cytoplasm and is required for pre-mRNA splicing in the nucleus. It may also play a role in the metabolism of snoRNPs.
Gem-associated protein 4 (GEMIN4, UniProt P57678). The SMN complex plays a catalyst role in the assembly of small nuclear ribonucleoproteins (snRNPs), the building blocks of the spliceosome. Thereby, plays an important role in the splicing of cellular pre-mRNAs. Most spliceosomal snRNPs contain a common set of Sm proteins SNRPB, SNRPD1, SNRPD2, SNRPD3, SNRPE, SNRPF and SNRPG that assemble in a heptameric protein ring on the Sm site of the small nuclear RNA to form the core snRNP. In the cytosol, the Sm proteins SNRPD1, SNRPD2, SNRPE, SNRPF and SNRPG are trapped in an inactive 6S pICln-Sm complex by the chaperone CLNS1A that controls the assembly of the core snRNP. Dissociation by the SMN complex of CLNS1A from the trapped Sm proteins and their transfer to an SMN-Sm complex triggers the assembly of core snRNPs and their transport to the nucleus.
Gem-associated protein 5 (GEMIN5, UniProt Q8TEQ6). The SMN complex plays a catalyst role in the assembly of small nuclear ribonucleoproteins (snRNPs), the building blocks of the spliceosome. Thereby, plays an important role in the splicing of cellular pre-mRNAs. Most spliceosomal snRNPs contain a common set of Sm proteins SNRPB, SNRPD1, SNRPD2, SNRPD3, SNRPE, SNRPF and SNRPG that assemble in a heptameric protein ring on the Sm site of the small nuclear RNA to form the core snRNP. In the cytosol, the Sm proteins SNRPD1, SNRPD2, SNRPE, SNRPF and SNRPG are trapped in an inactive 6S pICln-Sm complex by the chaperone CLNS1A that controls the assembly of the core snRNP. Dissociation by the SMN complex of CLNS1A from the trapped Sm proteins and their transfer to an SMN-Sm complex triggers the assembly of core snRNPs and their transport to the nucleus. GEMIN5 acts as the snRNA-binding protein of the SMN complex.
Gem-associated protein 6 (GEMIN6, UniProt Q8WXD5). The SMN complex plays a catalyst role in the assembly of small nuclear ribonucleoproteins (snRNPs), the building blocks of the spliceosome. Thereby, plays an important role in the splicing of cellular pre-mRNAs. Most spliceosomal snRNPs contain a common set of Sm proteins SNRPB, SNRPD1, SNRPD2, SNRPD3, SNRPE, SNRPF and SNRPG that assemble in a heptameric protein ring on the Sm site of the small nuclear RNA to form the core snRNP. In the cytosol, the Sm proteins SNRPD1, SNRPD2, SNRPE, SNRPF and SNRPG are trapped in an inactive 6S pICln-Sm complex by the chaperone CLNS1A that controls the assembly of the core snRNP. Dissociation by the SMN complex of CLNS1A from the trapped Sm proteins and their transfer to an SMN-Sm complex triggers the assembly of core snRNPs and their transport to the nucleus.
Gem-associated protein 7 (GEMIN7, UniProt Q9H840). The SMN complex plays a catalyst role in the assembly of small nuclear ribonucleoproteins (snRNPs), the building blocks of the spliceosome. Thereby, plays an important role in the splicing of cellular pre-mRNAs. Most spliceosomal snRNPs contain a common set of Sm proteins SNRPB, SNRPD1, SNRPD2, SNRPD3, SNRPE, SNRPF and SNRPG that assemble in a heptameric protein ring on the Sm site of the small nuclear RNA to form the core snRNP. In the cytosol, the Sm proteins SNRPD1, SNRPD2, SNRPE, SNRPF and SNRPG are trapped in an inactive 6S pICln-Sm complex by the chaperone CLNS1A that controls the assembly of the core snRNP. Dissociation by the SMN complex of CLNS1A from the trapped Sm proteins and their transfer to an SMN-Sm complex triggers the assembly of core snRNPs and their transport to the nucleus.
Gem-associated protein 8 (GEMIN8, UniProt Q9NWZ8). The SMN complex plays a catalyst role in the assembly of small nuclear ribonucleoproteins (snRNPs), the building blocks of the spliceosome. Thereby, plays an important role in the splicing of cellular pre-mRNAs. Most spliceosomal snRNPs contain a common set of Sm proteins SNRPB, SNRPD1, SNRPD2, SNRPD3, SNRPE, SNRPF and SNRPG that assemble in a heptameric protein ring on the Sm site of the small nuclear RNA to form the core snRNP. In the cytosol, the Sm proteins SNRPD1, SNRPD2, SNRPE, SNRPF and SNRPG are trapped in an inactive 6S pICln-Sm complex by the chaperone CLNS1A that controls the assembly of the core snRNP. Dissociation by the SMN complex of CLNS1A from the trapped Sm proteins and their transfer to an SMN-Sm complex triggers the assembly of core snRNPs and their transport to the nucleus.
Gem-associated protein 2 (GEMIN2, UniProt O14893). The SMN complex plays a catalyst role in the assembly of small nuclear ribonucleoproteins (snRNPs), the building blocks of the spliceosome. Thereby, plays an important role in the splicing of cellular pre-mRNAs. Most spliceosomal snRNPs contain a common set of Sm proteins SNRPB, SNRPD1, SNRPD2, SNRPD3, SNRPE, SNRPF and SNRPG that assemble in a heptameric protein ring on the Sm site of the small nuclear RNA to form the core snRNP. In the cytosol, the Sm proteins SNRPD1, SNRPD2, SNRPE, SNRPF and SNRPG are trapped in an inactive 6S pICln-Sm complex by the chaperone CLNS1A that controls the assembly of the core snRNP. Dissociation by the SMN complex of CLNS1A from the trapped Sm proteins and their transfer to an SMN-Sm complex triggers the assembly of core snRNPs and their transport to the nucleus.
Survival motor neuron protein (SMN1, UniProt Q16637). The SMN complex plays a catalyst role in the assembly of small nuclear ribonucleoproteins (snRNPs), the building blocks of the spliceosome. Thereby, plays an important role in the splicing of cellular pre-mRNAs. Most spliceosomal snRNPs contain a common set of Sm proteins SNRPB, SNRPD1, SNRPD2, SNRPD3, SNRPE, SNRPF and SNRPG that assemble in a heptameric protein ring on the Sm site of the small nuclear RNA to form the core snRNP. In the cytosol, the Sm proteins SNRPD1, SNRPD2, SNRPE, SNRPF and SNRPG are trapped in an inactive 6S pICln-Sm complex by the chaperone CLNS1A that controls the assembly of the core snRNP. Dissociation by the SMN complex of CLNS1A from the trapped Sm proteins and their transfer to an SMN-Sm complex triggers the assembly of core snRNPs and their transport to the nucleus. Ensures the correct splicing of U12 intron-containing genes that may be important for normal motor and proprioceptive neurons development. May also play a role in the metabolism of small nucleolar ribonucleoprotein (snoRNPs).
Small nuclear ribonucleoprotein-associated proteins B and B' (SNRPB, UniProt P14678). Core component of the spliceosomal U1, U2, U4 and U5 small nuclear ribonucleoproteins (snRNPs), the building blocks of the spliceosome. Thereby, plays an important role in the splicing of cellular pre-mRNAs. Most spliceosomal snRNPs contain a common set of Sm proteins SNRPB, SNRPD1, SNRPD2, SNRPD3, SNRPE, SNRPF and SNRPG that assemble in an heptameric protein ring on the Sm site of the small nuclear RNA to form the core snRNP. As part of the U7 snRNP it is involved in histone 3'-end processing.
Small nuclear ribonucleoprotein Sm D1 (SNRPD1, UniProt P62314). Core component of the spliceosomal U1, U2, U4 and U5 small nuclear ribonucleoproteins (snRNPs), the building blocks of the spliceosome. Thereby, plays an important role in the splicing of cellular pre-mRNAs. Most spliceosomal snRNPs contain a common set of Sm proteins SNRPB, SNRPD1, SNRPD2, SNRPD3, SNRPE, SNRPF and SNRPG that assemble in an heptameric protein ring on the Sm site of the small nuclear RNA to form the core snRNP. May act as a charged protein scaffold to promote snRNP assembly or strengthen snRNP-snRNP interactions through nonspecific electrostatic contacts with RNA.
Small nuclear ribonucleoprotein Sm D2 (SNRPD2, UniProt P62316). Core component of the spliceosomal U1, U2, U4 and U5 small nuclear ribonucleoproteins (snRNPs), the building blocks of the spliceosome. Thereby, plays an important role in the splicing of cellular pre-mRNAs. Most spliceosomal snRNPs contain a common set of Sm proteins SNRPB, SNRPD1, SNRPD2, SNRPD3, SNRPE, SNRPF and SNRPG that assemble in an heptameric protein ring on the Sm site of the small nuclear RNA to form the core snRNP.
Small nuclear ribonucleoprotein Sm D3 (SNRPD3, UniProt P62318). Core component of the spliceosomal U1, U2, U4 and U5 small nuclear ribonucleoproteins (snRNPs), the building blocks of the spliceosome. Thereby, plays an important role in the splicing of cellular pre-mRNAs. Most spliceosomal snRNPs contain a common set of Sm proteins SNRPB, SNRPD1, SNRPD2, SNRPD3, SNRPE, SNRPF and SNRPG that assemble in an heptameric protein ring on the Sm site of the small nuclear RNA to form the core snRNP. As part of the U7 snRNP it is involved in histone 3'-end processing.
Small nuclear ribonucleoprotein E (SNRPE, UniProt P62304). Core component of the spliceosomal U1, U2, U4 and U5 small nuclear ribonucleoproteins (snRNPs), the building blocks of the spliceosome. Thereby, plays an important role in the splicing of cellular pre-mRNAs. Most spliceosomal snRNPs contain a common set of Sm proteins SNRPB, SNRPD1, SNRPD2, SNRPD3, SNRPE, SNRPF and SNRPG that assemble in an heptameric protein ring on the Sm site of the small nuclear RNA to form the core snRNP. As part of the U7 snRNP it is involved in histone 3'-end processing. May indirectly play a role in hair development.
Small nuclear ribonucleoprotein F (SNRPF, UniProt P62306). Core component of the spliceosomal U1, U2, U4 and U5 small nuclear ribonucleoproteins (snRNPs), the building blocks of the spliceosome. Thereby, plays an important role in the splicing of cellular pre-mRNAs. Most spliceosomal snRNPs contain a common set of Sm proteins SNRPB, SNRPD1, SNRPD2, SNRPD3, SNRPE, SNRPF and SNRPG that assemble in an heptameric protein ring on the Sm site of the small nuclear RNA to form the core snRNP. As part of the U7 snRNP it is involved in histone 3'-end processing.
Small nuclear ribonucleoprotein G (SNRPG, UniProt P62308). Core component of the spliceosomal U1, U2, U4 and U5 small nuclear ribonucleoproteins (snRNPs), the building blocks of the spliceosome. Thereby, plays an important role in the splicing of cellular pre-mRNAs. Most spliceosomal snRNPs contain a common set of Sm proteins SNRPB, SNRPD1, SNRPD2, SNRPD3, SNRPE, SNRPF and SNRPG that assemble in an heptameric protein ring on the Sm site of the small nuclear RNA to form the core snRNP. Appears to function in the U7 snRNP complex that is involved in histone 3'-end processing.
Serine-threonine kinase receptor-associated protein (STRAP, UniProt Q9Y3F4). The SMN complex plays a catalyst role in the assembly of small nuclear ribonucleoproteins (snRNPs), the building blocks of the spliceosome. Thereby, plays an important role in the splicing of cellular pre-mRNAs. Most spliceosomal snRNPs contain a common set of Sm proteins SNRPB, SNRPD1, SNRPD2, SNRPD3, SNRPE, SNRPF and SNRPG that assemble in a heptameric protein ring on the Sm site of the small nuclear RNA to form the core snRNP. In the cytosol, the Sm proteins SNRPD1, SNRPD2, SNRPE, SNRPF and SNRPG are trapped in an inactive 6S pICln-Sm complex by the chaperone CLNS1A that controls the assembly of the core snRNP. Dissociation by the SMN complex of CLNS1A from the trapped Sm proteins and their transfer to an SMN-Sm complex triggers the assembly of core snRNPs and their transport to the nucleus. STRAP plays a role in the cellular distribution of the SMN complex. Negatively regulates TGF-beta signaling but positively regulates the PDPK1 kinase activity by enhancing its autophosphorylation and by significantly reducing the association of PDPK1 with 14-3-3 protein.